Arachidonic Acid
Mus musculus, Comparative Toxicogenomics Database, MeSH D016718

Arachidonic Acid results in decreased expression of mRNA:
- Apoc1, Barx1, Cyp24a1, Dct, Hsp90ab1, Lamp2, Ppp1ca, Ssr2, Tfeb (PMID 16623957)
- Fasn (PMID 19159447)
- Thrsp (PMID 10357836)

Arachidonic Acid results in increased expression of mRNA:
- Egr1, Fos, Jun, Junb, Zfp36 (PMID 8764118)
- Plin2 (PMID 16489205)
- Ptgs2 (PMID 9013627)
- Slc4a2 (PMID 16623957)

Arachidonic Acid results in increased phosphorylation of protein:
- Mapk1, Mapk3 (PMID 19464254)
- Akt1 (PMID 19344371)
- Gap43 (PMID 9852580)

Arachidonic Acid results in increased activity of protein:
- Casp3 (PMID 23266427)
- Trpa1 (PMID 15046718)

Arachidonic Acid results in increased expression of protein:
- Mpo (PMID 9831321)

Arachidonic Acid results in increased cleavage of protein:
- Parp1 (PMID 10403056)

Interactions in context:
- Eicosapentaenoic Acid inhibits the reaction [AGT protein results in increased metabolism of and results in increased abundance of Arachidonic Acid] (PMID 16257180)
- Quinacrine inhibits the reaction [AGT protein results in increased metabolism of and results in increased abundance of Arachidonic Acid] (PMID 16257180)
- aristolochic acid I inhibits the reaction [Arachidonic Acid results in increased phosphorylation of AKT1 protein] (PMID 19344371)
- ALOX12 protein affects the susceptibility to Arachidonic Acid (PMID 19373248)
- [ALOX15 protein affects the metabolism of Arachidonic Acid] which affects the susceptibility to Acetylcholine (PMID 21193584)
- [ALOX15 protein affects the metabolism of Arachidonic Acid] which results in increased abundance of 11,12,15-trihydroxyeicosatrienoic acid (PMID 21193584)
- [ALOX15 protein affects the metabolism of Arachidonic Acid] which results in increased abundance of 11,14,15-trihydroxyeicosa-5,8,12-trienoic acid (PMID 21193584)
- [ALOX15 protein affects the metabolism of Arachidonic Acid] which results in increased abundance of 12-Hydroxy-5,8,10,14-eicosatetraenoic Acid (PMID 21193584)
- [ALOX15 protein affects the metabolism of Arachidonic Acid] which results in increased abundance of 15-hydroxy-11,12-epoxyeicosatrienoic acid (PMID 21193584)
- [ALOX15 protein affects the metabolism of Arachidonic Acid] which results in increased abundance of 15-hydroxy-5,8,11,13-eicosatetraenoic acid (PMID 21193584)
- [ALOX15 protein affects the metabolism of Arachidonic Acid] which results in increased abundance of 6-Ketoprostaglandin F1 alpha (PMID 21193584)
- [ALOX15 protein affects the metabolism of Arachidonic Acid] which results in increased abundance of Dinoprostone (PMID 21193584)
- ALOX15 protein results in increased metabolism of and affects the susceptibility to Arachidonic Acid (PMID 21193584)
- Drugs, Chinese Herbal inhibits the reaction [[Arachidonic Acid co-treated with Iron] results in increased expression of ALT protein] (PMID 27916511)
- Plant Extracts inhibits the reaction [[Arachidonic Acid co-treated with Iron] results in increased expression of ALT protein] (PMID 27916511)
- APOE gene mutant form results in decreased susceptibility to Arachidonic Acid (PMID 20530721)
- Aspirin inhibits the reaction [APOE gene mutant form results in decreased susceptibility to Arachidonic Acid] (PMID 20530721)
- dazoxiben inhibits the reaction [APOE gene mutant form results in decreased susceptibility to Arachidonic Acid] (PMID 20530721)
- Indomethacin promotes the reaction [APOE gene mutant form results in decreased susceptibility to Arachidonic Acid] (PMID 20530721)
- tempol inhibits the reaction [APOE gene mutant form results in decreased susceptibility to Arachidonic Acid] (PMID 20530721)
- Arachidonic Acid promotes the reaction [Tetrachlorodibenzodioxin results in increased expression of CXCL15 mRNA] (PMID 19063610)
- Arachidonic Acid inhibits the reaction [Tetrachlorodibenzodioxin results in increased expression of CYP1A1 mRNA] (PMID 19063610)
- CYP1B1 protein affects the metabolism of Arachidonic Acid (PMID 15258110)
- CYP2C23 mRNA promotes the reaction [[Arachidonic Acid co-treated with VEGFA protein] results in increased phosphorylation of MAPK1 protein] (PMID 19464254)
- CYP2C23 mRNA promotes the reaction [[Arachidonic Acid co-treated with VEGFA protein] results in increased phosphorylation of MAPK3 protein] (PMID 19464254)
- CYP2C23 mRNA promotes the reaction [Arachidonic Acid results in increased phosphorylation of MAPK1 protein] (PMID 19464254)
- CYP2C23 mRNA promotes the reaction [Arachidonic Acid results in increased phosphorylation of MAPK3 protein] (PMID 19464254)
- EPHX2 protein results in increased metabolism of Arachidonic Acid (PMID 26165641)
- GLRX protein affects the susceptibility to Arachidonic Acid (PMID 19373248)
- [IL1A protein co-treated with Arachidonic Acid] results in increased abundance of Dinoprostone (PMID 11351503)
- 1-(5-Isoquinolinesulfonyl)-2-Methylpiperazine inhibits the reaction [Arachidonic Acid analog results in increased expression of JUNB mRNA] (PMID 8764118)
- Aspirin inhibits the reaction [LDLR gene mutant form results in decreased susceptibility to Arachidonic Acid] (PMID 20530721)
- dazoxiben inhibits the reaction [LDLR gene mutant form results in decreased susceptibility to Arachidonic Acid] (PMID 20530721)
- Indomethacin promotes the reaction [LDLR gene mutant form results in decreased susceptibility to Arachidonic Acid] (PMID 20530721)
- LDLR gene mutant form results in decreased susceptibility to Arachidonic Acid (PMID 20530721)
- Arachidonic Acid promotes the reaction [Tetrachlorodibenzodioxin results in decreased expression of LEP mRNA] (PMID 19063610)
- [LIPC gene mutant form co-treated with LIPG gene mutant form] results in decreased abundance of Arachidonic Acid (PMID 24777581)
- LIPC gene mutant form results in decreased abundance of Arachidonic Acid (PMID 24777581)
- LIPG gene mutant form results in decreased abundance of Arachidonic Acid (PMID 24777581)
- LTB4R1 protein affects the susceptibility to Arachidonic Acid (PMID 10934231)
- [Arachidonic Acid co-treated with VEGFA protein] results in increased phosphorylation of MAPK1 protein (PMID 19464254)
- [Arachidonic Acid co-treated with VEGFA protein] results in increased phosphorylation of MAPK3 protein (PMID 19464254)
- 5-((1,5-bis(4-methoxyphenyl)pyrazol-3-yl)dimethoxymethyl)-2-chlorobenzamide inhibits the reaction [Arachidonic Acid results in increased expression of MPO protein] (PMID 9831321)
- NR5A2 gene mutant form results in decreased chemical synthesis of Arachidonic Acid (PMID 29515023)
- [NR5A2 gene mutant form results in increased susceptibility to Dietary Fats] which results in decreased abundance of Arachidonic Acid analog (PMID 29515023)
- PLAA protein promotes the reaction [Lipopolysaccharides results in increased abundance of Arachidonic Acid] (PMID 11094054)
- Arachidonic Acid promotes the reaction [Tetrachlorodibenzodioxin results in decreased expression of PPARG mRNA] (PMID 19063610)
- PTGS1 results in increased susceptibility to Arachidonic Acid (PMID 15863457)
- 12-HPETE inhibits the reaction [Sodium Salicylate inhibits the reaction [PTGS2 protein results in increased metabolism of Arachidonic Acid]] (PMID 12538810)
- 2-methoxybenzoic acid inhibits the reaction [PTGS2 protein results in increased metabolism of Arachidonic Acid] (PMID 12538810)
- Arachidonic Acid affects the reaction [Tetrachlorodibenzodioxin results in increased expression of PTGS2 mRNA] (PMID 19063610)
- Benzoic Acid inhibits the reaction [PTGS2 protein results in increased metabolism of Arachidonic Acid] (PMID 12538810)
- Eugenol inhibits the reaction [[Lipopolysaccharides results in increased expression of and results in increased activity of PTGS2 protein] which results in increased metabolism of Arachidonic Acid] (PMID 12757841)
- [Lipopolysaccharides results in increased expression of and results in increased activity of PTGS2 protein] which results in increased metabolism of Arachidonic Acid (PMID 12757841)
- [nimesulide results in decreased expression of PTGS2] which results in increased abundance of Arachidonic Acid (PMID 17624748)
- [PTGS2 protein results in increased abundance of prostaglandin G2] inhibits the reaction [Sodium Salicylate inhibits the reaction [PTGS2 protein results in increased metabolism of Arachidonic Acid]] (PMID 12538810)
- PTGS2 protein results in increased metabolism of Arachidonic Acid (PMID 12538810)
- PTGS2 results in increased susceptibility to Arachidonic Acid (PMID 15863457)
- Sodium Salicylate inhibits the reaction [PTGS2 protein results in increased metabolism of Arachidonic Acid] (PMID 12538810)
- Arachidonic Acid promotes the reaction [Tetrachlorodibenzodioxin results in increased expression of SOCS3 mRNA] (PMID 19063610)
- Flurbiprofen inhibits the reaction [Arachidonic Acid results in decreased expression of THRSP mRNA] (PMID 10357836)
- Butylated Hydroxyanisole inhibits the reaction [TNF protein results in increased abundance of Arachidonic Acid] (PMID 10588948)
- TNF protein results in increased abundance of Arachidonic Acid (PMID 10588948)
- TNFRSF1A protein affects the reaction [Butylated Hydroxyanisole inhibits the reaction [TNF protein results in increased abundance of Arachidonic Acid]] (PMID 10588948)
- [TP53 protein mutant form results in increased susceptibility to Niclosamide] which results in increased abundance of Arachidonic Acid (PMID 30258081)
- Ruthenium Red inhibits the reaction [Arachidonic Acid results in increased activity of TRPA1 protein] (PMID 15046718)

Effects on cell and tissue processes:
- [Arachidonic Acid co-treated with VEGFA protein] results in increased activation of protein kinase B activity, in Lung, Endothelial Cells, Cells, Cultured (PMID 19464254)
- Arachidonic Acid results in increased activation of protein kinase B activity, in Lung, Endothelial Cells, Cells, Cultured (PMID 19464254)
- Arachidonic Acid results in increased apoptotic DNA fragmentation, in Motor Neurons, Cell Line, Tumor (PMID 23266427)
- [bisphenol A affects arachidonic acid metabolic process] which results in increased abundance of Arachidonic Acid, in Testis (PMID 38882385)
- [bisphenol S affects arachidonic acid metabolic process] which results in increased abundance of Arachidonic Acid, in Colon (PMID 38908815)
- [Chlorpyrifos affects arachidonic acid metabolic process] which results in increased abundance of Arachidonic Acid, in Lung (PMID 33900070)
- [Metronidazole co-treated with Ampicillin co-treated with Neomycin] inhibits the reaction [[bisphenol S affects arachidonic acid metabolic process] which results in increased abundance of Arachidonic Acid], in Colon (PMID 38908815)
- [MJN110 results in increased arachidonic acid metabolic process] which results in decreased abundance of Arachidonic Acid, in Spinal Cord (PMID 26791602)
- [[Morphine co-treated with MJN110] results in increased arachidonic acid metabolic process] which results in decreased abundance of Arachidonic Acid, in Spinal Cord (PMID 26791602)
- [Morphine results in increased arachidonic acid metabolic process] which results in increased abundance of Arachidonic Acid, in Spinal Cord (PMID 26791602)
- [sodium arsenite affects arachidonic acid metabolic process] which results in decreased abundance of Arachidonic Acid, in Brain (PMID 25065748)
- Arachidonic Acid inhibits the reaction [Lipopolysaccharides results in increased ATP biosynthetic process], in Kupffer Cells, Cell Line (PMID 24849676)
- Arachidonic Acid results in increased cell death, in Motor Neurons, Cell Line, Tumor (PMID 23266427)
- [9-cis-retinal results in increased cellular response to high light intensity] which results in increased secretion of Arachidonic Acid, in Photoreceptor Cells, Cell Line (PMID 24519941)
- [Arachidonic Acid co-treated with VEGFA protein] results in increased endothelial tube morphogenesis, in Lung, Endothelial Cells, Cells, Cultured (PMID 19464254)
- Arachidonic Acid results in increased endothelial tube morphogenesis, in Lung, Endothelial Cells, Cells, Cultured (PMID 19464254)
- [Ozone affects fatty acid biosynthetic process] which results in increased abundance of Arachidonic Acid, in Lung (PMID 34175951)
- [3-(2-hydroxy-4-(1,1-dimethylheptyl)phenyl)-4-(3-hydroxypropyl)cyclohexanol affects fatty acid metabolic process] which results in decreased abundance of Arachidonic Acid, in Corpus Striatum (PMID 30542263)
- [3-(2-hydroxy-4-(1,1-dimethylheptyl)phenyl)-4-(3-hydroxypropyl)cyclohexanol affects fatty acid metabolic process] which results in decreased abundance of Arachidonic Acid, in Hippocampus (PMID 30542263)
- [3-(2-hydroxy-4-(1,1-dimethylheptyl)phenyl)-4-(3-hydroxypropyl)cyclohexanol affects fatty acid metabolic process] which results in decreased abundance of Arachidonic Acid, in Cerebellum (PMID 30542263)
- [3-(2-hydroxy-4-(1,1-dimethylheptyl)phenyl)-4-(3-hydroxypropyl)cyclohexanol affects fatty acid metabolic process] which results in decreased abundance of Arachidonic Acid, in Thalamus (PMID 30542263)
- [3-(2-hydroxy-4-(1,1-dimethylheptyl)phenyl)-4-(3-hydroxypropyl)cyclohexanol affects fatty acid metabolic process] which results in decreased abundance of Arachidonic Acid, in Cerebral Cortex (PMID 30542263)
- [3-(2-hydroxy-4-(1,1-dimethylheptyl)phenyl)-4-(3-hydroxypropyl)cyclohexanol affects fatty acid metabolic process] which results in decreased abundance of Arachidonic Acid, in Hypothalamus (PMID 30542263)
- [3-(2-hydroxy-4-(1,1-dimethylheptyl)phenyl)-4-(3-hydroxypropyl)cyclohexanol affects fatty acid metabolic process] which results in decreased abundance of Arachidonic Acid, in Mesencephalon (PMID 30542263)
- [3-(2-hydroxy-4-(1,1-dimethylheptyl)phenyl)-4-(3-hydroxypropyl)cyclohexanol affects fatty acid metabolic process] which results in decreased abundance of Arachidonic Acid, in Brain Stem (PMID 30542263)
- [3,4,5,3',4'-pentachlorobiphenyl affects fatty acid metabolic process] which results in decreased abundance of Arachidonic Acid, in Liver (PMID 39197524)
- [Doxorubicin affects fatty acid metabolic process] which affects the abundance of Arachidonic Acid, in Serum (PMID 36587877)
- [fuzi drug herbal co-treated with Huang Qi] affects the reaction [[Doxorubicin affects fatty acid metabolic process] which affects the abundance of Arachidonic Acid], in Serum (PMID 36587877)
- Huang Qi affects the reaction [[Doxorubicin affects fatty acid metabolic process] which affects the abundance of Arachidonic Acid], in Serum (PMID 36587877)
- [[Palm Oil analog co-treated with 3,4,5,3',4'-pentachlorobiphenyl] affects fatty acid metabolic process] which results in decreased abundance of Arachidonic Acid, in Liver (PMID 39197524)
- [[Palm Oil co-treated with 3,4,5,3',4'-pentachlorobiphenyl] affects fatty acid metabolic process] which results in decreased abundance of Arachidonic Acid, in Liver (PMID 39197524)
- Arachidonic Acid results in increased hydrogen peroxide biosynthetic process, in Photoreceptor Cells, Cell Line, Transformed (PMID 19344371)
- [Docosahexaenoic Acids affects icosanoid metabolic process] which results in decreased abundance of Arachidonic Acid, in Leg, Muscle, Skeletal (PMID 26219414)
- [Docosahexaenoic Acids affects icosanoid metabolic process] which results in decreased abundance of Arachidonic Acid, in Epididymis, Adipose Tissue (PMID 26219414)
- [Docosahexaenoic Acids affects icosanoid metabolic process] which results in decreased abundance of Arachidonic Acid, in Liver (PMID 26219414)
- [Docosahexaenoic Acids affects icosanoid metabolic process] which results in decreased abundance of Arachidonic Acid, in Plasma (PMID 26219414)
- [[Docosahexaenoic Acids affects icosanoid metabolic process] which results in decreased abundance of Arachidonic Acid] which results in decreased chemical synthesis of 1-arachidonyl monoglyceride, in Plasma (PMID 26219414)
- [[Docosahexaenoic Acids affects icosanoid metabolic process] which results in decreased abundance of Arachidonic Acid] which results in decreased chemical synthesis of anandamide, in Plasma (PMID 26219414)
- [[Docosahexaenoic Acids affects icosanoid metabolic process] which results in decreased abundance of Arachidonic Acid] which results in decreased chemical synthesis of glyceryl 2-arachidonate, in Plasma (PMID 26219414)
- CNR2 protein affects the reaction [[lipopolysaccharide, E. coli O26-B6 affects lipid metabolic process] which results in increased abundance of Arachidonic Acid], in Eye (PMID 30232034)
- [Dronabinol affects lipid metabolic process] which results in decreased abundance of Arachidonic Acid, in Cerebellum (PMID 29408467)
- [Dronabinol affects lipid metabolic process] which results in decreased abundance of Arachidonic Acid, in Thalamus (PMID 29408467)
- [Dronabinol affects lipid metabolic process] which results in decreased abundance of Arachidonic Acid, in Cerebral Cortex (PMID 29408467)
- [Dronabinol affects lipid metabolic process] which results in decreased abundance of Arachidonic Acid, in Brain Stem (PMID 29408467)
- [lipopolysaccharide, E. coli O26-B6 affects lipid metabolic process] which results in increased abundance of Arachidonic Acid, in Eye (PMID 30232034)
- Arachidonic Acid results in increased manganese ion transmembrane transport, in Cell Line, Tumor (PMID 2125206)
- Nickel inhibits the reaction [Arachidonic Acid results in increased manganese ion transmembrane transport], in Cell Line, Tumor (PMID 2125206)
- [[Cadmium Chloride results in increased abundance of Cadmium] which affects mitochondrial membrane] which results in decreased abundance of Arachidonic Acid, in Insulin-Secreting Cells, Cells, Cultured, Mitochondrial Membranes (PMID 33038468)
- [[lead nitrate results in increased abundance of Lead] which affects mitochondrial membrane] which results in decreased abundance of Arachidonic Acid, in Insulin-Secreting Cells, Cells, Cultured, Mitochondrial Membranes (PMID 33038468)
- [[Mercuric Chloride results in increased abundance of Mercury] which affects mitochondrial membrane] which results in decreased abundance of Arachidonic Acid, in Insulin-Secreting Cells, Cells, Cultured, Mitochondrial Membranes (PMID 33038468)
- [[molybdenum trioxide results in increased abundance of Molybdenum] which affects mitochondrial membrane] which results in decreased abundance of Arachidonic Acid, in Insulin-Secreting Cells, Cells, Cultured, Mitochondrial Membranes (PMID 33038468)
- Arachidonic Acid results in increased negative regulation of voltage-gated sodium channel activity, in Cell Line, Tumor (PMID 36315108)
- 2-(2-amino-3-methoxyphenyl)-4H-1-benzopyran-4-one inhibits the reaction [[Adenosine Triphosphate results in increased phospholipid catabolic process] which results in increased abundance of Arachidonic Acid], in Peritoneal Cavity, Macrophages, Cells, Cultured (PMID 23041292)
- [6-(bromomethylene)tetrahydro-3-(1-naphthaleneyl)-2H-pyran-2-one co-treated with arachidonyltrifluoromethane] inhibits the reaction [[Thapsigargin results in increased phospholipid catabolic process] which results in increased abundance of Arachidonic Acid], in Peritoneal Cavity, Macrophages, Cells, Cultured (PMID 23041292)
- 6-(bromomethylene)tetrahydro-3-(1-naphthaleneyl)-2H-pyran-2-one inhibits the reaction [[Adenosine Triphosphate results in increased phospholipid catabolic process] which results in increased abundance of Arachidonic Acid], in Peritoneal Cavity, Macrophages, Cells, Cultured (PMID 23041292)
- [Adenosine Triphosphate results in increased phospholipid catabolic process] which results in increased abundance of Arachidonic Acid, in Peritoneal Cavity, Macrophages, Cells, Cultured (PMID 23041292)
- arachidonyltrifluoromethane inhibits the reaction [[Adenosine Triphosphate results in increased phospholipid catabolic process] which results in increased abundance of Arachidonic Acid], in Peritoneal Cavity, Macrophages, Cells, Cultured (PMID 23041292)
- KN 62 inhibits the reaction [[Adenosine Triphosphate results in increased phospholipid catabolic process] which results in increased abundance of Arachidonic Acid], in Peritoneal Cavity, Macrophages, Cells, Cultured (PMID 23041292)
- Magnesium Chloride inhibits the reaction [[Adenosine Triphosphate results in increased phospholipid catabolic process] which results in increased abundance of Arachidonic Acid], in Peritoneal Cavity, Macrophages, Cells, Cultured (PMID 23041292)
- P2RX7 protein affects the reaction [[Adenosine Triphosphate results in increased phospholipid catabolic process] which results in increased abundance of Arachidonic Acid], in Peritoneal Cavity, Macrophages, Cells, Cultured (PMID 23041292)
- [Thapsigargin results in increased phospholipid catabolic process] which results in increased abundance of Arachidonic Acid, in Peritoneal Cavity, Macrophages, Cells, Cultured (PMID 23041292)
- [NR5A2 gene mutant form results in decreased chemical synthesis of Arachidonic Acid] which results in decreased phospholipid homeostasis, in Liver (PMID 29515023)
- Arachidonic Acid affects positive regulation of cell death, in Embryo, Mammalian, Cell Line, Tumor (PMID 23552853)
- [Arachidonic Acid co-treated with VEGFA protein] results in increased positive regulation of endothelial cell proliferation, in Lung, Endothelial Cells, Cells, Cultured (PMID 19464254)
- Arachidonic Acid results in increased positive regulation of endothelial cell proliferation, in Lung, Endothelial Cells, Cells, Cultured (PMID 19464254)
- Arachidonic Acid affects the reaction [PF 3845 inhibits the reaction [[Lipopolysaccharides affects prostaglandin secretion] which results in increased secretion of Dinoprostone]], in Microglia, Cell Line (PMID 31121907)
- Arachidonic Acid inhibits the reaction [cyclohexyl carbamic acid 3'-carbamoylbiphenyl-3-yl ester inhibits the reaction [[Lipopolysaccharides affects prostaglandin secretion] which results in increased secretion of Dinoprostone]], in Microglia, Cell Line (PMID 31121907)
- Arachidonic Acid affects regulation of mitochondrial membrane potential, in Motor Neurons, Cell Line, Tumor (PMID 23266427)
- [aristolochic acid I affects regulation of primary metabolic process] which affects the abundance of Arachidonic Acid, in Testis (PMID 31009690)
- [diosbulbin B results in increased response to chemical] which results in decreased abundance of Arachidonic Acid, in Liver (PMID 32148032)
- [diosbulbin B results in increased response to chemical] which results in increased abundance of Arachidonic Acid, in Plasma (PMID 32148032)
- Arachidonic Acid affects response to toxic substance, in Embryo, Mammalian, Cell Line, Tumor (PMID 23552853)
- 14-hydroxydocosahexaenoic acid inhibits the reaction [[[[Dietary Fats co-treated with Cholesterol, Dietary] results in increased susceptibility to Silver Compounds] which results in increased unsaturated fatty acid metabolic process] which results in increased abundance of Arachidonic Acid], in Lung (PMID 34601004)
- 14-hydroxydocosahexaenoic acid inhibits the reaction [[[Silver Compounds results in increased susceptibility to [Dietary Fats co-treated with Cholesterol, Dietary]] which results in increased unsaturated fatty acid metabolic process] which results in increased abundance of Arachidonic Acid], in Lung (PMID 34601004)
- 17-hydroxy-4,7,10,13,15,19-docosahexaenoic acid inhibits the reaction [[[[Dietary Fats co-treated with Cholesterol, Dietary] results in increased susceptibility to Silver Compounds] which results in increased unsaturated fatty acid metabolic process] which results in increased abundance of Arachidonic Acid], in Lung (PMID 34601004)
- 17-hydroxy-4,7,10,13,15,19-docosahexaenoic acid inhibits the reaction [[[Silver Compounds results in increased susceptibility to [Dietary Fats co-treated with Cholesterol, Dietary]] which results in increased unsaturated fatty acid metabolic process] which results in increased abundance of Arachidonic Acid], in Lung (PMID 34601004)
- [[[Dietary Fats co-treated with Cholesterol, Dietary] results in increased susceptibility to Silver Compounds] which results in increased unsaturated fatty acid metabolic process] which results in increased abundance of Arachidonic Acid, in Lung (PMID 34601004)
- [[Silver Compounds results in increased susceptibility to 18(R)-hydroxyeicosapentaenoic acid] which results in increased unsaturated fatty acid metabolic process] which results in decreased abundance of Arachidonic Acid, in Lung (PMID 34601004)
- [[Silver Compounds results in increased susceptibility to [Dietary Fats co-treated with Cholesterol, Dietary]] which results in increased unsaturated fatty acid metabolic process] which results in increased abundance of Arachidonic Acid, in Lung (PMID 34601004)
- Arachidonic Acid results in increased vasoconstriction, in Aorta (PMID 27492226)
- Fatty Acids, Omega-3 inhibits the reaction [Tetrachlorodibenzodioxin promotes the reaction [Arachidonic Acid results in increased vasoconstriction]], in Aorta (PMID 27492226)
- Proadifen inhibits the reaction [Arachidonic Acid results in increased vasoconstriction], in Aorta (PMID 27492226)
- Proadifen inhibits the reaction [Tetrachlorodibenzodioxin promotes the reaction [Arachidonic Acid results in increased vasoconstriction]], in Aorta (PMID 27492226)
- SQ 29548 inhibits the reaction [Arachidonic Acid results in increased vasoconstriction], in Aorta (PMID 27492226)
- SQ 29548 inhibits the reaction [Tetrachlorodibenzodioxin promotes the reaction [Arachidonic Acid results in increased vasoconstriction]], in Aorta (PMID 27492226)
- Tetrachlorodibenzodioxin promotes the reaction [Arachidonic Acid results in increased vasoconstriction], in Aorta (PMID 27492226)
